Dopamine
Lampetra fluviatilis, Comparative Toxicogenomics Database, MeSH D004298

Interactions in context:
- cypermethrin inhibits the reaction [Dopamine affects the activity of TAC1 protein] (PMID 11487621)
